18R-HEPE (cpd19447) in ModelSEED biochemistry

formula C20H29O3, charge -1, mass 318.0; SMILES CC[C@@H](O)/C=C/C=C\C/C=C\C/C=C\C/C=C\CCCC(=O)[O-]; InChIKey LRWYBGFSVUBWMO-UAAZXLHOSA-M

Synonyms: (18R)-hydroxyicosapentaenoate; (18R)-hydroxy-(5Z,8Z,11Z,14Z,16E)-eicosapentaenoate; (18R)-hydroxy-(5Z,8Z,11Z,14Z,16E)-icosapentaenoate; (18R)-hydroxy-(5Z,8Z,11Z,14Z,16E)-icosapentaenoate(1-); (5E,8E,11E,14E,16E,18R)-18-hydroperoxyicosa-5,8,11,14,16-pentaenoate; (5Z,8Z,11Z,14Z,16E,18R)-18-hydroxyicosa-5,8,11,14,16-pentaenoate; (5Z,8Z,11Z,14Z,16E,18R)-18-hydroxyicosapentaenoate; 18(R)-HEPE

KEGG C18177; MetaCyc CPD66-68; ChEBI 90818

Formed in:
- O2 + Eicosapentaenoic acid + Donor-H2 <=> H2O + 18R-HEPE + Acceptor (rxn40836)
- O2 + 2 H+ + Eicosapentaenoic acid + Donor-H2 <=> H2O + 18R-HEPE + Sulfur-Acceptors (rxn52699)
Consumed in:
- O2 + 18R-HEPE => 5S-Hydroperoxy-18R-HEPE (rxn43088)
- O2 + 18R-HEPE => (5,12,18R)-trihydroxy-(6Z,8E,10E,14Z,16E)-eicosapentaenoate (rxn53031)